MNXR168832: palmitoyl-CoA 14-(E/Z)-desaturase

Reaction: 2 Fe(II)-[cytochrome b5] (MNXM1090125) + hexadecanoyl-CoA (MNXM1106160) + O2 (MNXM735438) = 2 Fe(III)-[cytochrome b5] (MNXM1090126) + (14E)-hexadecenoyl-CoA (MNXM146459) + 2 H2O (WATER)
Not balanced or not checked.
Compounds:
- Fe(II)-[cytochrome b5] (MNXM1090125; rheaG:10438)
- hexadecanoyl-CoA (MNXM1106160; chebi:57379), C37H62N7O17P3S, charge -4, SMILES CCCCCCCCCCCCCCCC(=O)SCCNC(=O)CCNC(=O)[C@H](O)C(C)(C)COP(=O)([O-])OP(=O)([O-])OC[C@H]1O[C@@H](N2C=NC3=C2N=CN=C3N)[C@H](O)[C@@H]1OP(=O)([O-])[O-]
- O2 (MNXM735438; chebi:15379), O2, charge 0, SMILES O=O
- Fe(III)-[cytochrome b5] (MNXM1090126; rheaG:10439)
- (14E)-hexadecenoyl-CoA (MNXM146459; chebi:85927), C37H60N7O17P3S, charge -4, SMILES C/C=C/CCCCCCCCCCCCC(=O)SCCNC(=O)CCNC(=O)[C@H](O)C(C)(C)COP(=O)([O-])OP(=O)([O-])OC[C@H]1O[C@@H](N2C=NC3=C2N=CN=C3N)[C@H](O)[C@@H]1OP(=O)([O-])[O-]
- H2O (WATER; mnx:WATER), H2O, charge 0, SMILES [H]O[H]
EC numbers: 1.14.19.32 (palmitoyl-CoA 14-(E/Z)-desaturase)

The same reaction in each source database:
- Rhea 46244: hexadecanoyl-CoA + 2 Fe(II)-[cytochrome b5] + O2 + 2 H(+) = (14E)-hexadecenoyl-CoA + 2 Fe(III)-[cytochrome b5] + 2 H2O
